Organism: Homo sapiens
Source: CORUM
Cell line: HEK293 cells
Purification: coimmunoprecipitation
Reference: PMID 19332550

Subunits (2):
- HNRNPL (heterogeneous nuclear ribonucleoprotein L): Heterogeneous nuclear ribonucleoprotein L
- SETD2 (SET domain containing 2, histone lysine methyltransferase): Histone-lysine N-methyltransferase SETD2

Complex: HNRNPL-SETD2 complex
Synonyms: HnRNP-L-KMT3a complex
Functions: histone H3K36 trimethyltransferase activity
